Equation: hydrogencarbonate + acetyl-CoA + ATP = malonyl-CoA + ADP + phosphate + H(+)
Left side:
- hydrogencarbonate: CHEBI:17544; formula CHO3, charge -1; SMILES O=C([O-])O
- acetyl-CoA [acetyl-CoA(4−)]: CHEBI:57288; formula C23H34N7O17P3S, charge -4; SMILES CC(=O)SCCNC(=O)CCNC(=O)[C@H](O)C(C)(C)COP(=O)([O-])OP(=O)([O-])OC[C@H]1O[C@@H](n2cnc3c(N)ncnc32)[C@H](O)[C@@H]1OP(=O)([O-])[O-]
- ATP [ATP(4−)]: CHEBI:30616; formula C10H12N5O13P3, charge -4; SMILES Nc1ncnc2c1ncn2[C@@H]1O[C@H](COP(=O)([O-])OP(=O)([O-])OP(=O)([O-])[O-])[C@@H](O)[C@H]1O
Right side:
- malonyl-CoA [malonyl-CoA(5−)]: CHEBI:57384; formula C24H33N7O19P3S, charge -5; SMILES CC(C)(COP(=O)([O-])OP(=O)([O-])OC[C@H]1O[C@@H](n2cnc3c(N)ncnc32)[C@H](O)[C@@H]1OP(=O)([O-])[O-])[C@@H](O)C(=O)NCCC(=O)NCCSC(=O)CC(=O)[O-]
- ADP [ADP(3−)]: CHEBI:456216; formula C10H12N5O10P2, charge -3; SMILES Nc1ncnc2c1ncn2[C@@H]1O[C@H](COP(=O)([O-])OP(=O)([O-])[O-])[C@@H](O)[C@H]1O
- phosphate [hydrogenphosphate]: CHEBI:43474; formula HO4P, charge -2; SMILES O=P([O-])([O-])O
- H(+) [hydron]: CHEBI:15378; formula H, charge 1; SMILES [H+]
Reaction SMILES (left to right): O=C([O-])O.CC(=O)SCCNC(=O)CCNC(=O)[C@H](O)C(C)(C)COP(=O)([O-])OP(=O)([O-])OC[C@H]1O[C@@H](N2C=NC3=C2N=CN=C3N)[C@H](O)[C@@H]1OP(=O)([O-])[O-].NC1=NC=NC2=C1N=CN2[C@@H]1O[C@H](COP(=O)([O-])OP(=O)([O-])OP(=O)([O-])[O-])[C@@H](O)[C@H]1O>>CC(C)(COP(=O)([O-])OP(=O)([O-])OC[C@H]1O[C@@H](N2C=NC3=C2N=CN=C3N)[C@H](O)[C@@H]1OP(=O)([O-])[O-])[C@@H](O)C(=O)NCCC(=O)NCCSC(=O)CC(=O)[O-].NC1=NC=NC2=C1N=CN2[C@@H]1O[C@H](COP(=O)([O-])OP(=O)([O-])[O-])[C@@H](O)[C@H]1O.O=P([O-])([O-])O.[H+]
Status: approved, chemically balanced.

Enzymes curated in Swiss-Prot (22 proteins, 17 organisms):
- Arabidopsis thaliana (Mouse-ear cress): ACC2 (F4I1L3; by similarity); ACC1 (Q38970; experimental; PMID:9008389)
- Homo sapiens (Human): ACACB (O00763; physiological direction left-to-right; experimental; PMID:16854592, PMID:19236960, PMID:19900410, PMID:20457939, PMID:20952656, PMID:26976583); ACACA (Q13085; physiological direction left-to-right; experimental; PMID:20457939, PMID:20952656, PMID:29899443)
- Mus musculus (Mouse): Acacb (E9Q4Z2; physiological direction left-to-right; by similarity); Acaca (Q5SWU9; physiological direction left-to-right; experimental; PMID:20952656)
- Saccharomyces cerevisiae (strain ATCC 204508 / S288c) (Baker's yeast): HFA1 (P32874; experimental; PMID:14761959); ACC1 (Q00955; experimental; PMID:12663926, PMID:15079078)
- Bos taurus (Bovine): ACACA (Q9TTS3; physiological direction left-to-right; by similarity)
- Catharanthus roseus (Madagascar periwinkle) (Vinca rosea): (P85438; by similarity)
- Cryptosporiopsis sp. (strain 8999): dmxL1 (A0A4P8DJE6; by similarity)
- Dictyostelium discoideum (Social amoeba): accA (Q54J08; by similarity)
- Gallus gallus (Chicken): ACAC (P11029; by similarity)
- Oryza sativa subsp. japonica (Rice): ACC2 (B9FK36; by similarity); ACC1 (Q8S6N5; by similarity)
- Ovis aries (Sheep): ACACA (Q28559; physiological direction left-to-right; by similarity)
- Rattus norvegicus (Rat): Acaca (P11497; physiological direction left-to-right; by similarity)
- Saccharomyces cerevisiae (strain JAY291) (Baker's yeast): HFA1 (C7GRE4)
- Saccharomyces cerevisiae (strain Lalvin EC1118 / Prise de mousse) (Baker's yeast): HFA1 (C8ZF72)
- Saccharomyces cerevisiae (strain RM11-1a) (Baker's yeast): HFA1 (B3LM95)
- Saccharomyces cerevisiae (strain YJM789) (Baker's yeast): HFA1 (A6ZMR9)
- Schizosaccharomyces pombe (strain 972 / ATCC 24843) (Fission yeast): cut6 (P78820; by similarity)

Literature: PMID:16354663, PMID:17114269

Enzyme classification: EC 6.4.1.2, acetyl-CoA carboxylase
Gene Ontology function: GO:0003989 acetyl-CoA carboxylase activity
Cross-references: EcoCyc ACETYL-COA-CARBOXYLTRANSFER-RXN; MetaCyc ACETYL-COA-CARBOXYLTRANSFER-RXN; Reactome R-HSA-200555.6; Reactome R-HSA-75851.6; Reactome R-HSA-8876889.5; KEGG R00742
Rhea entry RHEA:11308.
